folate(in) + H(+)(in) = folate(out) + H(+)(out)
Rhea reaction RHEA:70159

Left side:
- folate [folate(2−)] (inside): CHEBI:62501; formula C19H17N7O6, charge -2; SMILES Nc1nc2ncc(CNc3ccc(C(=O)N[C@@H](CCC(=O)[O-])C(=O)[O-])cc3)nc2c(=O)[nH]1
- H(+) [hydron] (inside): CHEBI:15378; formula H, charge 1; SMILES [H+]
Right side:
- folate [folate(2−)] (outside): CHEBI:62501; formula C19H17N7O6, charge -2; SMILES Nc1nc2ncc(CNc3ccc(C(=O)N[C@@H](CCC(=O)[O-])C(=O)[O-])cc3)nc2c(=O)[nH]1
- H(+) [hydron] (outside): CHEBI:15378; formula H, charge 1; SMILES [H+]
Reaction SMILES (left to right): NC1=NC2=C(N=C(CNC3=CC=C(C(=O)N[C@@H](CCC(=O)[O-])C(=O)[O-])C=C3)C=N2)C(=O)N1.[H+]>>NC1=NC2=C(N=C(CNC3=CC=C(C(=O)N[C@@H](CCC(=O)[O-])C(=O)[O-])C=C3)C=N2)C(=O)N1.[H+]
Status: approved, transport across a membrane, chemically balanced.
Cross-references: Reactome R-HSA-200646.6; Reactome R-HSA-200729.4

Enzymes curated in Swiss-Prot (9 proteins, 8 organisms):
- Mus musculus (Mouse): Slc46a1, Proton-coupled folate transporter (Q6PEM8; experimental; PMID:17962486)
- Bos taurus (Bovine): SLC46A1, Proton-coupled folate transporter (Q05B81; by similarity)
- Danio rerio (Zebrafish) (Brachydanio rerio): slc46a1, Proton-coupled folate transporter (Q7ZWG6; by similarity)
- Gallus gallus (Chicken): SLC46A1, Proton-coupled folate transporter (F1NJ67; curator inference; PMID:34040256)
- Homo sapiens (Human): SLC46A1, Proton-coupled folate transporter (Q96NT5; curator inference; PMID:17129779, PMID:17475902, PMID:19389703, PMID:19762432, PMID:32893190)
- Plasmodium falciparum (isolate 3D7): PF3D7_0828600, Folate transporter 1 (Q8IBB7; curator inference; PMID:21998306); PF3D7_1116500, Folate transporter 2 (Q8IIK1; curator inference; PMID:21998306)
- Rattus norvegicus (Rat): Slc46a1, Proton-coupled folate transporter (Q5EBA8; curator inference; PMID:18174275)
- Xenopus laevis (African clawed frog): slc46a1, Proton-coupled folate transporter (Q6DCX5; by similarity)

Literature: PMID:34040256, PMID:17962486
